# Technetium Tc 99m mertiatide (USP)
KEGG drug D06039
Also called: Technescan MAG3 (TN)

## Properties
* Formula: C8H8N3O5S. TcO. 2Na
* Exact mass: 418.8992
* Mol weight: 418.21

## Efficacy
* Diagnostic aid (renal function determination), Radioactive agent

## Classification
* Anatomical Therapeutic Chemical (ATC) classification > V VARIOUS > V09 DIAGNOSTIC RADIOPHARMACEUTICALS > V09C RENAL SYSTEM > V09CA Technetium (99mTc) compounds > V09CA03 Technetium (99mTc) mertiatide

## Comment
* Component of Technescan MAG3 kit (TN)
* ATC code: V09CA03
* Product: D06039<US>

## Cross-references
* CAS: 125224-05-7
* PubChem: 47207697
* LigandBox: D06039
